# Ganglioside GalNAc-GM1b(d20:1(4E))

SwissLipids class SLM:000758530.
Synonyms: N-acetyl-beta-D-galactosaminyl-(1->4)-[N-acetyl-alpha-neuraminosyl-(2->3)]-beta-D-galactosyl-(1->3)-N-acetyl-beta-D-galactosaminyl-(1->4)-beta-D-galactosyl-(1->4)-beta-D-glucosyl-(1<->1')-ceramide(d20:1(4E))(1-)
Parent class: N-acetyl-beta-D-galactosaminyl-(1->4)-[N-acetyl-alpha-neuraminosyl-(2->3)]-beta-D-galactosyl-(1->3)-N-acetyl-beta-D-galactosaminyl-(1->4)-beta-D-galactosyl-(1->4)-beta-D-glucosyl-(11')-ceramide(1-)
Formula: C66H112N4O36R
SMILES: O[C@H]1[C@H]([C@H](O[C@H]([C@@H]1O)O[C@@H]2[C@H](O[C@@H](OC[C@@H]([C@@H](/C=C/CCCCCCCCCCCCCCC)O)NC(=O)*)[C@@H]([C@H]2O)O)CO)CO)O[C@H]3[C@@H]([C@H]([C@@H](O)[C@H](O3)CO)O[C@@H]4O[C@@H]([C@@H]([C@@H]([C@H]4O)O[C@]5(O[C@]([C@@H]([C@H](C5)O)NC(C)=O)([C@@H]([C@@H](CO)O)O)[H])C([O-])=O)O[C@H]6[C@@H]([C@H]([C@@H](O)[C@H](O6)CO)O)NC(C)=O)CO)NC(C)=O
ChEBI: CHEBI:141840
Lipid structures in the class: 85